Small RNA: micC
Species: Escherichia coli K-12 MG1655
Database: sRNATarBase 3
Regulator gene: ncRNA

Repressed targets (1):
- ompC, outer membrane porin C: mRNA target, target positions -41..-15; sRNA positions 1..30
